Reaction: S-Adenosyl-L-methionine + 3-Hexaprenyl-4,5-dihydroxybenzoate <-> S-Adenosyl-L-homocysteine + 3-Hexaprenyl-4-hydroxy-5-methoxybenzoate (SABIO-RK)